Voltage-dependent T-type calcium channel subunit alpha-1H (gene CACNA1H, UniProt O95180, HMDBP07496, locus 16p13.3); also called Low-voltage-activated calcium channel alpha1 3.2 subunit, Voltage-gated calcium channel subunit alpha Cav3.2

Organism: Homo sapiens
Location: Membrane; Multi-pass membrane protein
General function: Involved in ion channel activity
Specific function: Voltage-sensitive calcium channels (VSCC) mediate the entry of calcium ions into excitable cells and are also involved in a variety of calcium-dependent processes, including muscle contraction, hormone or neurotransmitter release, gene expression, cell motility, cell division and cell death. The isoform alpha-1H gives rise to T-type calcium currents. T-type calcium channels belong to the "low-voltage activated (LVA)" group and are strongly blocked by nickel and mibefradil. A particularity of this type of channels is an opening at quite negative potentials, and a voltage-dependent inactivation. T-type channels serve pacemaking functions in both central neurons and cardiac nodal cells and support calcium signaling in secretory cells and vascular smooth muscle. They may also be involved in the modulation of firing patterns of neurons which is important for information processing as well as in cell growth processes
Domains: Ion_trans (PF00520)

Associated metabolites
Calcium; Isradipine (PMID 1281221, 18974361); Cinnarizine (PMID 3530295, 1281221); Zonisamide (PMID 20001433, 18433351, 14704463, 20025128, 19948168, 15511691, 14965331, 20502722, 19557119, 17762320); Felodipine (PMID 1281221, 18974361); Nitrendipine (PMID 18974361); Nifedipine (PMID 16899990); Bepridil (PMID 1281221, 7565636); Flunarizine (PMID 17139284, 17016423, 11752352, 19582593, 11784784)

Pathways
Acebutolol Action Pathway (SMP00296); Alprenolol Action Pathway (SMP00297); Amiodarone Action Pathway (SMP00665); Amlodipine Action Pathway (SMP00376); Arbutamine Action Pathway (SMP00664); Atenolol Action Pathway (SMP00298); Betaxolol Action Pathway (SMP00299); Bevantolol Action Pathway (SMP00668); Bisoprolol Action Pathway (SMP00300); Bopindolol Action Pathway (SMP00657); Bupranolol Action Pathway (SMP00670); Carteolol Action Pathway (SMP00658); Carvedilol Action Pathway (SMP00367); Diltiazem Action Pathway (SMP00359); Disopyramide Action Pathway (SMP00325); Dobutamine Action Pathway (SMP00662); Epinephrine Action Pathway (SMP00661); Esmolol Action Pathway (SMP00301); Felodipine Action Pathway (SMP00377); Flecainide Action Pathway (SMP00331); Fosphenytoin (Antiarrhythmic) Action Pathway (SMP00326); Ibutilide Action Pathway (SMP00332); Isoprenaline Action Pathway (SMP00663); Isradipine Action Pathway (SMP00378); Labetalol Action Pathway (SMP00368); Levobunolol Action Pathway (SMP00666); Lidocaine (Antiarrhythmic) Action Pathway (SMP00328); Metipranolol Action Pathway (SMP00667); Metoprolol Action Pathway (SMP00302); Mexiletine Action Pathway (SMP00329); Muscle/Heart Contraction (SMP00588); Nadolol Action Pathway (SMP00303); Nebivolol Action Pathway (SMP00366); Nifedipine Action Pathway (SMP00379); Nimodipine Action Pathway (SMP00380); Nisoldipine Action Pathway (SMP00381); Nitrendipine Action Pathway (SMP00382); Oxprenolol Action Pathway (SMP00304); Penbutolol Action Pathway (SMP00305); Phenytoin (Antiarrhythmic) Action Pathway (SMP00327); Pindolol Action Pathway (SMP00306); Practolol Action Pathway (SMP00669); Procainamide (Antiarrhythmic) Action Pathway (SMP00324); Propranolol Action Pathway (SMP00307); Quinidine Action Pathway (SMP00323); Sotalol Action Pathway (SMP00660); Timolol Action Pathway (SMP00659); Tocainide Action Pathway (SMP00330); Verapamil Action Pathway (SMP00375)

Gene Ontology
Component: integral to membrane; intrinsic to membrane; cell part; membrane part; membrane
Function: cation channel activity; voltage-gated calcium channel activity; calcium channel activity; transporter activity; ion channel activity; ion transmembrane transporter activity; substrate-specific transmembrane transporter activity; transmembrane transporter activity
Process: transmembrane transport; transport; di-, tri-valent inorganic cation transport; divalent metal ion transport; calcium ion transport; cation transport; ion transport; establishment of localization

References
PMID 17081983, PMID 18187866, PMID 15616553, PMID 11157797, PMID 9670923, PMID 9930755, PMID 11751928, PMID 12891677